Organism: Homo sapiens

Regulation collected from pathway and interaction resources:
FOXP3 (Forkhead box protein P3) regulates transcription of [this gene product] [HTRIdb; PMID 20554955]

Intercellular roles and location: intracellular, transmembrane, transmembrane predicted

Target: LPGAT1
Identifier: Q92604
Protein name: Acyl-CoA:lysophosphatidylglycerol acyltransferase 1